CEACAM7: pathway-derived functional interactions
Reactome functional interaction network. Organism: Homo sapiens.

CEACAM7 is acted on by [catalysis] GPLD1.